TOB2
Type: protein
Organism: Homo sapiens
Identifier: Q14106
Protein name: Protein Tob2

Curated causal relations that act on it:
CDK1 (Cyclin-dependent kinase 1) up-regulates the activity of TOB2 by phosphorylation at Ser254 (PAPQSQLsPNAKEFV).
  Evidence (PMID 32404348; in vitro; done): Taken together, these observations strongly support the notion that several different CDK-cyclin complexes are involved in the phosphorylation of Tob2 at S254.A more detailed regulatory context of Tob2 phosphorylation at S254 is provided by our findings from mass-spec and in vitro kinase analyses that suggest connections to PP2B and PP2C phosphatases and CDK-cyclin complexes, particularly CDK1, CDK2, and CDK4 (Table 1; Supplemental Table S2).One possibility is that the phosphorylation of S254 helps stabilize the interaction of Tob2 with the Ccr4–Not complex, which could contribute to Tob2's ability to recruit the entire Ccr4–Not complex and thus further enhances deadenylation.

CDK2 (Cyclin-dependent kinase 2) up-regulates the activity of TOB2 by phosphorylation at Ser254 (PAPQSQLsPNAKEFV).
  Evidence (PMID 32404348; in vitro): Taken together, these observations strongly support the notion that several different CDK-cyclin complexes are involved in the phosphorylation of Tob2 at S254.A more detailed regulatory context of Tob2 phosphorylation at S254 is provided by our findings from mass-spec and in vitro kinase analyses that suggest connections to PP2B and PP2C phosphatases and CDK-cyclin complexes, particularly CDK1, CDK2, and CDK4 (Table 1; Supplemental Table S2).One possibility is that the phosphorylation of S254 helps stabilize the interaction of Tob2 with the Ccr4–Not complex, which could contribute to Tob2's ability to recruit the entire Ccr4–Not complex and thus further enhances deadenylation.

CDK4 (Cyclin-dependent kinase 4) up-regulates the activity of TOB2 by phosphorylation at Ser254 (PAPQSQLsPNAKEFV).
  Evidence (PMID 32404348; in vitro): Taken together, these observations strongly support the notion that several different CDK-cyclin complexes are involved in the phosphorylation of Tob2 at S254.A more detailed regulatory context of Tob2 phosphorylation at S254 is provided by our findings from mass-spec and in vitro kinase analyses that suggest connections to PP2B and PP2C phosphatases and CDK-cyclin complexes, particularly CDK1, CDK2, and CDK4 (Table 1; Supplemental Table S2).One possibility is that the phosphorylation of S254 helps stabilize the interaction of Tob2 with the Ccr4–Not complex, which could contribute to Tob2's ability to recruit the entire Ccr4–Not complex and thus further enhances deadenylation.